methyl methanethiosulfonate
Homo sapiens, Comparative Toxicogenomics Database, MeSH C014674

Methyl methanethiosulfonate results in decreased activity of protein:
- PGR (PMID 9879984)

Effects on cell and tissue processes:
- methyl methanethiosulfonate affects negative regulation of DNA binding (PMID 9879984)
